Type: protein
Organism: Homo sapiens

Targets:
[this protein] up-regulates STAT5A (indirect). PMID 15795318
[this protein] up-regulates JAK2 by binding. PMID 15795318

Regulator: IL3RA
Identifier: P26951
Protein name: Interleukin-3 receptor subunit alpha